Transcription factor: DMAP1 (DNA methyltransferase 1 associated protein 1)
Species: Homo sapiens
Database: CollecTRI
Content: signed transcription factor to target gene interactions collected from curated and text-mined resources

Activated targets (1):
- CDKN1A (cyclin dependent kinase inhibitor 1A): ExTRI, NTNU curated, TRRUST; PMID 24559687

Targets with no sign in the literature, counted as activated by default (4):
- DNMT1 (DNA methyltransferase 1): TRRUST; PMID 20864525
- ATM (ATM serine/threonine kinase): TRRUST; PMID 23318425
- CDH1 (cadherin 1): ExTRI; PMID 21846773
- BAX (BCL2 associated X, apoptosis regulator): TRRUST; PMID 24559687
